Listeria monocytogenes 10403S: enzymatic reactions outside pathways, EC 5.99

Source: 10403s_RastCyc

Reactions:
- a double stranded DNA + ATP <=> a negatively supercoiled DNA + ADP + phosphate (EC 5.99.1.3; 5.99.1.3-RXN)
   enzyme: Topoisomerase IV subunit B (EC 5.99.1.-), encoded by LMRG_00736
   enzyme: DNA gyrase subunit B, encoded by gyrB (LMRG_02434); located in cytosol; evidence: computational
   enzyme: DNA gyrase subunit A, encoded by gyrA (LMRG_02435); located in cytosol
- a negatively supercoiled DNA <=> a relaxed DNA (EC 5.99.1.2; 5.99.1.2-RXN)
   enzyme: Topoisomerase IV subunit B (EC 5.99.1.-), encoded by LMRG_00736
   enzyme: FIG000204: DNA topoisomerase I (EC 5.99.1.2), encoded by LMRG_00725
   enzyme: FIG000578: DNA topoisomerase III (EC 5.99.1.2), encoded by LMRG_01940
   enzyme: DNA topoisomerase, encoded by LMRG_00737
